Alox12, arachidonate 12-lipoxygenase (Mus musculus)
===================================================

Lipid-related gene in the LIPID MAPS Proteome Database (LMP000439). Gene ID 11684. UniProt P39655.

Synonyms: 9930022G08Rik; Alox12p; P-12LO
Map Location: 11 B3 11 42.99 cM
Cofactor: Note=Iron. ;
Similarity: Belongs to the lipoxygenase family.
Similarity: Contains lipoxygenase domain.
Similarity: Contains PLAT domain.
GO function: arachidonate 12-lipoxygenase activity (IEA); iron ion binding (IEA); linoleate 13S-lipoxygenase activity (IEA)
GO process: aging (IEA); arachidonic acid metabolic process (IEA); cellular component movement (IEA); cellular response to lipid (IEA); fatty acid oxidation (IEA); hepoxilin biosynthetic process (IEA); leukotriene A4 metabolic process (IEA); linoleic acid metabolic process (IEA); lipoxin A4 biosynthetic process (IEA); lipoxin B4 biosynthetic process (IEA); lipoxygenase pathway (IEA); negative regulation of muscle cell apoptotic process (IEA); positive regulation of angiogenesis (IEA); positive regulation of apoptotic process (IEA); positive regulation of cell adhesion (IEA); positive regulation of cell growth (IEA); positive regulation of cysteine-type endopeptidase activity involved in apoptotic process (IEA); positive regulation of endothelial cell differentiation (IEA); positive regulation of endothelial cell migration (IEA); positive regulation of gene expression (IEA); positive regulation of mitochondrial depolarization (IEA); positive regulation of smooth muscle cell proliferation (IEA); positive regulation of vasodilation (IEA)
GO component: cytosol (IEA); extracellular vesicular exosome (IEA); sarcolemma (IEA)
Domains: Lipase/lipooxygenase, PLAT/LH2; Lipoxygenase; Lipoxygenase, C-terminal; Lipoxygenase, conserved site; Lipoxygenase, iron binding site; Lipoxygenase, mammalian; PLAT/LH2 domain